tppp2 (ZFIN:ZDB-GENE-140106-24)
GO-CAM causal activity model. Organism: Danio rerio.

Annotated activities:
- tppp2 acts causally upstream of or within axon extension [PMID 24513284]